# Prothrombinase complex

Organism: Homo sapiens
Cofactors: Calcium

## Subunits
Coagulation factor V (F5, UniProt P12259). Central regulator of hemostasis. It serves as a critical cofactor for the prothrombinase activity of factor Xa that results in the activation of prothrombin to thrombin
Coagulation factor X (F10, UniProt P00742), EC 3.4.21.6. Factor Xa is a vitamin K-dependent glycoprotein that converts prothrombin to thrombin in the presence of factor Va, calcium and phospholipid during blood clotting

## Reactions catalysed
Prothrombin => Thrombin

## Reactions it takes part in
Coagulation factor Xa + Coagulation factor V => Prothrombinase complex